EC 2.1.1.324: dTDP-4-amino-2,3,4,6-tetradeoxy-D-glucose N,N-dimethyltransferase

Reaction catalysed:
- dTDP-4-amino-2,3,4,6-tetradeoxy-alpha-D-erythro-hexopyranose + 2 S-adenosyl-L-methionine = dTDP-alpha-D-forosamine + 2 S-adenosyl-L-homocysteine + 2 H(+)
Other names: TDP-4-amino-2,3,6-trideoxy-D-glucose N,N-dimethyltransferase
Comments:
- The enzyme was isolated from the bacterium Saccharopolyspora spinosa, where it is involved in the biosynthesis of spinosyn A, an active ingredient of several commercial insecticides.
Class: Transferases (EC 2.-.-.-) > Transferring one-carbon groups (EC 2.1.-.-) > Methyltransferases (EC 2.1.1.-)
Rhea reactions: dTDP-4-amino-2,3,4,6-tetradeoxy-alpha-D-erythro-hexopyranose + 2 S-adenosyl-L-methionine = dTDP-alpha-D-forosamine + 2 S-adenosyl-L-homocysteine + 2 H(+) (RHEA:49148)
Cofactors recorded on its proteins: Mg(2+) (1)

Swiss-Prot proteins (1 in 1 organisms):
- Saccharopolyspora spinosa: spnS (Q9ALP0)
